Pathway figure: Synthesis of Glycosyl Acetate rac-28
Paper: Identification of an Unexpected 2-Oxonia[3,3]sigmatropic Rearrangement/Aldol Pathway in the Formation of Oxacyclic Rings. Total Synthesis of (+)-Aspergillin PZ. Stephen M. Canham, et al. Tetrahedron. 2011 Dec 23;67(51):9837-9843. PMC3327308, S5
